EIF2D: innate immunity interactions
Curated in InnateDB. Organism: Homo sapiens.

- Cleavage reaction involving EIF2D and Casp7 (cleavage; Casp7 as enzyme, EIF2D as enzyme target). protease assay, PMID 18667412